MNXR134996: D-Lysine transport in via proton symport

Reaction: PMF [side 1] + D-lysine [side 1] = PMF [side 2] + D-lysine [side 2]
Mass and charge balanced. Transport between compartments.
Compounds:
- PMF (MNXM01; mnx:PMF), H, charge 1, SMILES [H+]
- D-lysine (MNXM1364269; chebi:32557), C6H15N2O2, charge 1, SMILES [NH3+]CCCC[C@@H]([NH3+])C(=O)[O-]

The same reaction in each source database:
- ModelSEED rxn05709 (D-Lysine transport in via proton symport): H+ [outside] + D-Lysine [outside] = H+ [inside] + D-Lysine [inside]
